Organism: Saccharomyces cerevisiae S288C
Location: Membrane; Multi-pass membrane protein
General function: Involved in nucleobase transmembrane transporter activity
Specific function: This permease has a broad specificity towards purines, and also transport cytosine and 5-methylcytosine but neither uracil nor thymine

Metabolites
Cytosine; Guanine; hydron; Adenine

Gene Ontology
Component: cell part; membrane
Function: substrate-specific transmembrane transporter activity; nucleobase, nucleoside, nucleotide and nucleic acid transmembrane transporter activity; nucleobase transmembrane transporter activity; transporter activity; transmembrane transporter activity
Process: transport; nucleobase, nucleoside, nucleotide and nucleic acid transport; transmembrane transport; establishment of localization

References
PMID 2191181, PMID 9169868, PMID 6300123, PMID 7762297, PMID 14562106, PMID 15665377, PMID 16847258

Protein: Purine-cytosine permease FCY2 (FCY2, YER056C, UniProt P17064); also called PCP FCY2, Cytosine/purine transport protein FCY2, Fluorocytosine resistance protein 2